Source: MetaCyc pathway diagram

Processes:
1. hydrogen sulfide + GSSG => glutathione + GSSH
2. O2 + GSSH => H+ + S-sulfinatoglutathione
   catalysed by: persulfide dioxygenase; AFE_0269 (Sdo, sulfur dioxygenase β subunit)
3. H2O + S-sulfinatoglutathione => H+ + sulfite + glutathione

Pathway name: sulfide oxidation III (to sulfite)

Identifier: PWY-5285
